Reaction: PHOSPHATIDYL-MYO-INOSITOL-45-BISPHOSPHA (MNXM600107) + phosphate (MNXM9) = PHOSPHATIDYLINOSITOL-345-TRIPHOSPHATE (MNXM669703) + H2O (WATER)
Mass and charge balanced.
Compounds:
- PHOSPHATIDYL-MYO-INOSITOL-45-BISPHOSPHA (MNXM600107; seedM:cpd27788), C11H14O19P3*2, charge -5, SMILES [*]C(=O)OC[C@H](COP(=O)([O-])O[C@@H]1[C@H](O)[C@H](O)[C@@H](OP(=O)([O-])[O-])[C@H](OP(=O)([O-])[O-])[C@H]1O)OC([*])=O
- phosphate (MNXM9; chebi:43474), HO4P, charge -2, SMILES [H]OP(=O)([O-])[O-]
- PHOSPHATIDYLINOSITOL-345-TRIPHOSPHATE (MNXM669703; seedM:cpd27791), C11H13O22P4*2, charge -7, SMILES [*]C(=O)OC[C@H](COP(=O)([O-])O[C@H]1[C@H](O)[C@@H](OP(=O)([O-])[O-])[C@H](OP(=O)([O-])[O-])[C@@H](OP(=O)([O-])[O-])[C@H]1O)OC([*])=O
- H2O (WATER; mnx:WATER), H2O, charge 0, SMILES [H]O[H]

The same reaction in each source database:
- ModelSEED: H2O + PHOSPHATIDYLINOSITOL-345-TRIPHOSPHATE = Phosphate + PHOSPHATIDYL-MYO-INOSITOL-45-BISPHOSPHA

Names: phosphatidylinositol-3,4,5-trisphosphate 3-phosphohydrolase; 1-phosphatidyl-1D-myo-inositol-3,4,5-trisphosphate 3-phosphohydrolase; 3.1.3.67-RXN.c; PTEN, MMAC1; phosphatidylinositol-3,4,5-trisphosphate 3-phosphatase
EC numbers: 3.1.3.67 (phosphatidylinositol-3,4,5-trisphosphate 3-phosphatase)
Source identifiers: ModelSEED rxn17856
MetaNetX MNXR174285
